Organism: Shewanella sp. (strain W3-18-1)

Sub-pathway: ADP-L-glycero-beta-D-manno-heptose from D-glycero-beta-D-manno-heptose 7-phosphate
Step 1 of 4: Bifunctional protein HldE, gene hldE (Sputw3181_0876), UniProt A1RGD1, EC 2.7.1.167, 2.7.7.70
  D-glycero-beta-D-manno-heptose 7-phosphate + ATP = D-glycero-beta-D-manno-heptose 1,7-bisphosphate + ADP + H(+) [RHEA:27473]
  D-glycero-beta-D-manno-heptose 1-phosphate + ATP + H(+) = ADP-D-glycero-beta-D-manno-heptose + diphosphate [RHEA:27465]
  Function: Catalyzes the phosphorylation of D-glycero-D-manno-heptose 7-phosphate at the C-1 position to selectively form D-glycero-beta-D-manno-heptose-1,7-bisphosphate.
  Function: Catalyzes the ADP transfer from ATP to D-glycero-beta-D-manno-heptose 1-phosphate, yielding ADP-D-glycero-beta-D-manno-heptose.
  Evidence for the pathway: by sequence model
Step 3 of 4: Bifunctional protein HldE, gene hldE (Sputw3181_0876), UniProt A1RGD1, EC 2.7.1.167, 2.7.7.70
  D-glycero-beta-D-manno-heptose 7-phosphate + ATP = D-glycero-beta-D-manno-heptose 1,7-bisphosphate + ADP + H(+) [RHEA:27473]
  D-glycero-beta-D-manno-heptose 1-phosphate + ATP + H(+) = ADP-D-glycero-beta-D-manno-heptose + diphosphate [RHEA:27465]
  Evidence for the pathway: by sequence model

Pathway: ADP-L-glycero-beta-D-manno-heptose biosynthesis (nucleotide-sugar biosynthesis) in Shewanella sp. (strain W3-18-1).
